Kinetic measurements of one enzymatic reaction
Mus musculus: N-acylneuraminate cytidylyltransferase (EC 2.7.7.43), Cmas (Q99KK2). Source: Molecular cloning of a unique CMP-sialic acid synthetase that effectively utilizes both deaminoneuraminic acid (KDN) and N-acetylneuraminic acid (Neu5Ac) as substrates (PMID 11479279).
  - forward direction; rate law Michaelis-Menten; recombinant; pH 9, 37 °C; concentration(CTP) 0.005 M, concentration(2-Keto-3-deoxy-D-glycero-D-galacto-nononic acid) 0.0003 to 0.0024 M, Vmax 2.167e-06 ± 3.333e-08 M s^-1, concentration(unknown compound) 0.012 mg/ml, Km(2-Keto-3-deoxy-D-glycero-D-galacto-nononic acid) 0.00056 ± 1e-05 M, Vmax/Km(2-Keto-3-deoxy-D-glycero-D-galacto-nononic acid) 0.003833 ± 3.333e-05 s^-1
Oncorhynchus mykiss: N-acylneuraminate cytidylyltransferase (EC 2.7.7.43), cmas (Q90WG6). Source: Molecular cloning of a unique CMP-sialic acid synthetase that effectively utilizes both deaminoneuraminic acid (KDN) and N-acetylneuraminic acid (Neu5Ac) as substrates (PMID 11479279).
  - forward direction; rate law Michaelis-Menten; recombinant; pH 9, 25 °C; Vmax 5.5e-05 ± 8.833e-06 M s^-1, Vmax/Km(2-Keto-3-deoxy-D-glycero-D-galacto-nononic acid) 0.01833 ± 0.0005 s^-1, concentration(CTP) 0.005 M, concentration(2-Keto-3-deoxy-D-glycero-D-galacto-nononic acid) 0.0003 to 0.0024 M, Km(2-Keto-3-deoxy-D-glycero-D-galacto-nononic acid) 0.003 ± 0.00055 M, concentration(unknown compound) 0.001 mg/ml

Reaction: CTP + 2-Keto-3-deoxy-D-glycero-D-galacto-nononic acid <-> Diphosphate + CMP-2-keto-3-deoxy-D-glycero-D-galacto-nononic acid (SABIO-RK)